References for The Amphiphilic Mitochondrial Targeting Polymer (TMP) Carrier (TMP-C) Family (TC 1.D.250)
============================================================

Ma, P., Z. Luo, Q. Wang, Y. Chen, F. Liu, C. Ren, C. Wu, Z. Li, and Y.L. Wu. (2024). Combined activation of artificial and natural ion channels for disrupting mitochondrial ion homeostasis towards effective postoperative tumor recurrence and metastasis suppression. Theranostics 14: 3282-3299.